iUMN146_1321: Biomass and maintenance functions
Organism: Escherichia coli UM146
4 reactions and 1 gene.

1. E. coli biomass objective function (iJO1366) - WT - with 53.95 GAM estimate
   0.000223 10-Formyltetrahydrofolate [cytosol] + 0.000223 2-Demethylmenaquinol 8 [cytosol] + 2.5e-05 [2Fe-2S] iron-sulfur cluster [cytosol] + 0.000248 [4Fe-4S] iron-sulfur cluster [cytosol] + 0.000223 5-Methyltetrahydrofolate [cytosol] + 0.000279 Acetyl-CoA [cytosol] + 0.000223 Adenosylcobalamin [cytosol] + 0.499149 L-Alanine [cytosol] + 0.000223 S-Adenosyl-L-methionine [cytosol] + 0.28742 L-Arginine [cytosol] + 0.234232 L-Asparagine [cytosol] + 0.234232 L-Aspartate [cytosol] + 54.12 ATP [cytosol] + 0.000116 Bis-molybdopterin guanine dinucleotide [cytosol] + 2e-06 Biotin [cytosol] + 0.004952 Calcium [cytosol] + 0.000223 Chorismate [cytosol] + 0.004952 Chloride [cytosol] + 0.002944 Cardiolipin (tetrahexadecanoyl, n-C16:0) [periplasm] + 0.00229 Cardiolipin (tetrahexadec-9-enoyl, n-C16:1) [periplasm] + 0.00118 Cardiolipin (tetraoctadec-11-enoyl, n-C18:1) [periplasm] + 0.000168 CoA [cytosol] + 2.4e-05 Co2+ [cytosol] + 0.008151 Core oligosaccharide lipid A [extracellular space] + 0.129799 CTP [cytosol] + 0.000674 Copper [cytosol] + 0.088988 L-Cysteine [cytosol] + 0.024805 DATP [cytosol] + 0.025612 DCTP [cytosol] + 0.025612 DGTP [cytosol] + 0.024805 DTTP [cytosol] + 0.000223 Enterochelin [cytosol] + 0.000223 FAD [cytosol] + 0.006388 Fe2+ [cytosol] + 0.007428 Iron (Fe3+) [cytosol] + 0.255712 L-Glutamine [cytosol] + 0.255712 L-Glutamate [cytosol] + 0.595297 Glycine [cytosol] + 0.154187 Glycogen [cytosol] + 0.000223 Reduced glutathione [cytosol] + 0.209121 GTP [cytosol] + 48.7529 H2O [cytosol] + 0.000223 Heme O [cytosol] + 0.092056 L-Histidine [cytosol] + 0.282306 L-Isoleucine [cytosol] + 0.18569 Potassium [cytosol] + 0.437778 L-Leucine [cytosol] + 3e-06 Lipoate (protein bound) [cytosol] + 0.333448 L-Lysine [cytosol] + 3.1e-05 Malonyl CoA [cytosol] + 0.149336 L-Methionine [cytosol] + 0.008253 Magnesium [cytosol] + 0.000223 5,10-Methylenetetrahydrofolate [cytosol] + 0.000658 Manganese [cytosol] + 7e-06 Molybdate [cytosol] + 7e-06 Molybdopterin cytosine dinucleotide [cytosol] + 7e-06 Molybdopterin guanine dinucleotide [cytosol] + 0.000223 Menaquinol 8 [cytosol] + 0.001345 Two linked disacharide tripeptide murein units (uncrosslinked, middle of chain) [periplasm] + 0.000605 Two disacharide linked murein units, tripeptide crosslinked tetrapeptide (A2pm->D-ala) (middle of chain) [periplasm] + 0.005381 Two linked disacharide tetrapeptide murein units (uncrosslinked, middle of chain) [periplasm] + 0.005448 Two disacharide linked murein units, tetrapeptide corsslinked tetrapeptide (A2pm->D-ala) (middle of chain) [periplasm] + 0.000673 Three disacharide linked murein units (tetrapeptide crosslinked tetrapeptide (A2pm->D-ala) & tetrapeptide corsslinked tetrapeptide (A2pm->D-ala)) (middle of chain) [periplasm] + 0.001787 NAD+ [cytosol] + 4.5e-05 NADH [cytosol] + 0.000112 NADP+ [cytosol] + 0.000335 NADPH [cytosol] + 0.012379 Ammonium [cytosol] + 0.000307 Nickel [cytosol] + 0.012366 Phosphatidylethanolamine (dihexadecanoyl, n-C16:0) [cytosol] + 0.031798 Phosphatidylethanolamine (dihexadecanoyl, n-C16:0) [periplasm] + 0.009618 Phosphatidylethanolamine (dihexadec-9enoyl, n-C16:1) [cytosol] + 0.024732 Phosphatidylethanolamine (dihexadec-9enoyl, n-C16:1) [periplasm] + 0.004957 Phosphatidylethanolamine (dioctadec-11-enoyl, n-C18:1) [cytosol] + 0.012747 Phosphatidylethanolamine (dioctadec-11-enoyl, n-C18:1) [periplasm] + 0.005707 Phosphatidylglycerol (dihexadecanoyl, n-C16:0) [cytosol] + 0.004892 Phosphatidylglycerol (dihexadecanoyl, n-C16:0) [periplasm] + 0.004439 Phosphatidylglycerol (dihexadec-9-enoyl, n-C16:1) [cytosol] + 0.003805 Phosphatidylglycerol (dihexadec-9-enoyl, n-C16:1) [periplasm] + 0.002288 Phosphatidylglycerol (dioctadec-11-enoyl, n-C18:1) [cytosol] + 0.001961 Phosphatidylglycerol (dioctadec-11-enoyl, n-C18:1) [periplasm] + 0.180021 L-Phenylalanine [cytosol] + 0.000223 Protoheme [cytosol] + 0.214798 L-Proline [cytosol] + 0.03327 Putrescine [cytosol] + 0.000223 Pyridoxal 5'-phosphate [cytosol] + 0.000223 Ubiquinol-8 [cytosol] + 0.000223 Riboflavin [cytosol] + 0.209684 L-Serine [cytosol] + 0.000223 Siroheme [cytosol] + 0.004126 Sulfate [cytosol] + 0.006744 Spermidine [cytosol] + 9.8e-05 Succinyl-CoA [cytosol] + 0.000223 5,6,7,8-Tetrahydrofolate [cytosol] + 0.000223 Thiamine diphosphate [cytosol] + 0.246506 L-Threonine [cytosol] + 0.055234 L-Tryptophan [cytosol] + 0.133993 L-Tyrosine [cytosol] + 5.5e-05 Undecaprenyl diphosphate [cytosol] + 0.140101 UTP [cytosol] + 0.411184 L-Valine [cytosol] + 0.000324 Zinc [cytosol] => 53.95 ADP [cytosol] + 53.95 H+ [cytosol] + 53.9459 Phosphate [cytosol] + 0.749831 Diphosphate [cytosol]

2. E. coli biomass objective function (iJO1366) - core - with 53.95 GAM estimate
   0.000223 10-Formyltetrahydrofolate [cytosol] + 2.6e-05 [2Fe-2S] iron-sulfur cluster [cytosol] + 0.000223 2-Octaprenyl-6-hydroxyphenol [cytosol] + 0.00026 [4Fe-4S] iron-sulfur cluster [cytosol] + 0.513689 L-Alanine [cytosol] + 0.000223 S-Adenosyl-L-methionine [cytosol] + 0.295792 L-Arginine [cytosol] + 0.241055 L-Asparagine [cytosol] + 0.241055 L-Aspartate [cytosol] + 54.1248 ATP [cytosol] + 0.000122 Bis-molybdopterin guanine dinucleotide [cytosol] + 2e-06 Biotin [cytosol] + 0.005205 Calcium [cytosol] + 0.005205 Chloride [cytosol] + 0.000576 CoA [cytosol] + 2.5e-05 Co2+ [cytosol] + 0.133508 CTP [cytosol] + 0.000709 Copper [cytosol] + 0.09158 L-Cysteine [cytosol] + 0.026166 DATP [cytosol] + 0.027017 DCTP [cytosol] + 0.027017 DGTP [cytosol] + 0.026166 DTTP [cytosol] + 0.000223 FAD [cytosol] + 0.006715 Fe2+ [cytosol] + 0.007808 Iron (Fe3+) [cytosol] + 0.26316 L-Glutamine [cytosol] + 0.26316 L-Glutamate [cytosol] + 0.612638 Glycine [cytosol] + 0.215096 GTP [cytosol] + 48.6015 H2O [cytosol] + 0.094738 L-Histidine [cytosol] + 0.290529 L-Isoleucine [cytosol] + 0.195193 Potassium [cytosol] + 0.019456 KDO(2)-lipid IV(A) [extracellular space] + 0.450531 L-Leucine [cytosol] + 0.343161 L-Lysine [cytosol] + 0.153686 L-Methionine [cytosol] + 0.008675 Magnesium [cytosol] + 0.000223 5,10-Methylenetetrahydrofolate [cytosol] + 0.000691 Manganese [cytosol] + 7e-06 Molybdate [cytosol] + 0.013894 Two disacharide linked murein units, pentapeptide crosslinked tetrapeptide (A2pm->D-ala) (middle of chain) [periplasm] + 0.001831 NAD+ [cytosol] + 0.000447 NADP+ [cytosol] + 0.013013 Ammonium [cytosol] + 0.000323 Nickel [cytosol] + 0.017868 Phosphatidylethanolamine (dihexadecanoyl, n-C16:0) [cytosol] + 0.045946 Phosphatidylethanolamine (dihexadecanoyl, n-C16:0) [periplasm] + 0.054154 Phosphatidylethanolamine (dihexadec-9enoyl, n-C16:1) [cytosol] + 0.02106 Phosphatidylethanolamine (dihexadec-9enoyl, n-C16:1) [periplasm] + 0.185265 L-Phenylalanine [cytosol] + 0.000223 Protoheme [cytosol] + 0.221055 L-Proline [cytosol] + 0.000223 Pyridoxal 5'-phosphate [cytosol] + 0.000223 Riboflavin [cytosol] + 0.215792 L-Serine [cytosol] + 0.000223 Siroheme [cytosol] + 0.004338 Sulfate [cytosol] + 0.000223 5,6,7,8-Tetrahydrofolate [cytosol] + 0.000223 Thiamine diphosphate [cytosol] + 0.253687 L-Threonine [cytosol] + 0.056843 L-Tryptophan [cytosol] + 0.137896 L-Tyrosine [cytosol] + 5.5e-05 Undecaprenyl diphosphate [cytosol] + 0.144104 UTP [cytosol] + 0.423162 L-Valine [cytosol] + 0.000341 Zinc [cytosol] => 53.95 ADP [cytosol] + 53.95 H+ [cytosol] + 53.9457 Phosphate [cytosol] + 0.773903 Diphosphate [cytosol]

3. ATP maintenance requirement, EC 3.6.1.5, 3.6.3.34, 3.6.3.20, 3.6.3.53, 3.6.3.8, 3.6.3.32, 3.6.4.12, 3.6.3.48, 3.6.3.40, 3.6.3.9, 3.6.3.23, 3.6.3.22, 3.6.3.54, 3.6.3.1, 3.6.1.8, 3.6.3.29, 3.6.3.17, 3.6.3.50, 3.6.3.39, 3.6.3.19, 3.6.3.4, 3.6.3.35, 3.6.3.16, 3.6.4.4, 3.6.3.37, 3.6.4.8, 3.6.3.31, 3.6.3.6, 3.6.4.5, 3.6.3.52, 3.6.3.2, 3.6.3.14, 3.6.3.51, 3.6.3.25, 3.6.3.38, 3.6.3.33, 3.6.3.43, 3.6.4.10, 3.6.4.13, 3.6.3.3, 3.6.3.10, 3.6.3.24, 3.6.3.44, 3.6.3.15, 3.6.3.5, 3.6.1.3, 3.6.1.15, 3.6.4.2, 3.6.4.3, 3.6.3.42, 3.6.3.11, 3.6.3.28, 3.6.3.30, 3.6.4.1, 3.6.4.11, 3.6.3.47, 3.6.4.6, 3.6.3.36, 3.6.3.21, 3.6.3.12, 3.6.3.18, 3.6.3.26, 3.6.3.27, 3.6.3.7, 3.6.4.9, 3.6.4.7, 3.6.3.46, 3.6.3.41, 3.6.3.49
   ATP + H2O => ADP + H+ + Phosphate  (cytosol)

4. Nucleoside-triphosphatase (ATP), EC 3.6.1.5, 3.6.3.34, 3.6.3.20, 3.6.3.53, 3.6.3.8, 3.6.3.32, 3.6.4.12, 3.6.3.48, 3.6.3.40, 3.6.3.9, 3.6.3.23, 3.6.3.22, 3.6.3.54, 3.6.3.1, 3.6.1.8, 3.6.3.29, 3.6.3.17, 3.6.3.50, 3.6.3.39, 3.6.3.19, 3.6.3.4, 3.6.3.35, 3.6.3.16, 3.6.4.4, 3.6.3.37, 3.6.4.8, 3.6.3.31, 3.6.3.6, 3.6.4.5, 3.6.3.52, 3.6.3.2, 3.6.3.14, 3.6.3.51, 3.6.3.25, 3.6.3.38, 3.6.3.33, 3.6.3.43, 3.6.4.10, 3.6.4.13, 3.6.3.3, 3.6.3.10, 3.6.3.24, 3.6.3.44, 3.6.3.15, 3.6.3.5, 3.6.1.3, 3.6.1.15, 3.6.4.2, 3.6.4.3, 3.6.3.42, 3.6.3.11, 3.6.3.28, 3.6.3.30, 3.6.4.1, 3.6.4.11, 3.6.3.47, 3.6.4.6, 3.6.3.36, 3.6.3.21, 3.6.3.12, 3.6.3.18, 3.6.3.26, 3.6.3.27, 3.6.3.7, 3.6.4.9, 3.6.4.7, 3.6.3.46, 3.6.3.41, 3.6.3.49
   ATP + H2O => ADP + H+ + Phosphate  (cytosol)
   Genes: UM146_21055